Reaction: beta-D-glucose + strictosidine aglycone = 3alpha(S)-strictosidine + H2O
Mass and charge balanced.

The same reaction in each source database:
- ModelSEED: H2O + Strictosidine = beta-D-Glucose + Strictosidine aglycone

Names: Strictosidine beta-D-glucohydrolase; 3alpha(S)-strictosidine beta-glucosidase; R03820; strictosidine beta-D-glucohydrolase
EC numbers: 3.2.1.105 (3alpha(S)-strictosidine beta-glucosidase)
Source identifiers: ModelSEED rxn15431
MetaNetX MNXR173354
